MNXR160687: Photon absorption (440nm-460nm)

Reaction: 69 Excited beta-carotene (MNXM1092597) [side 1] + 175 Excited chlorophyll A, Soret band (short wavelength) (MNXM1092696) [side 1] + 6 Zeaxanthin (excited) (MNXM1094436) [side 1] = 69 all-trans-beta-carotene (MNXM1108250) [side 1] + 6 all-trans-zeaxanthin (MNXM1364630) [side 1] + 250 Photon (417 to 472 nm, indigo/blue) (MNXM145796) [side 2] + 175 Chlorophyll a (MNXM736583) [side 1]
Not balanced or not checked. Transport between compartments.

The same reaction in each source database:
- BiGG PHOA450um (Photon absorption (440nm-460nm)): 0.7 Excited chlorophyll A, Soret band (short wavelength) [cytosol] + 0.276 Excited beta-carotene [cytosol] + 0.024 Zeaxanthin (excited) [cytosol] = 0.276 Beta-Carotene [cytosol] + 0.024 Zeaxanthin [cytosol] + 0.7 Chlorophyll a [cytosol] + Photon (417 to 472 nm, indigo/blue) [extracellular]
